Caption: A complex network of pathways regulate mitochondrial biogenesis. Activation of peroxisome proliferator-activated receptor-γ co-activator 1α (PGC1α) in the cytosol causes its translocation to the nucleus and the transcription of genes (including that encoding mitochondrial tricarboxylic acid (TCA) cycle and mitochondrial biogenesis. TFAM aids in the transcription of genes that are encoded by mitochondrial DNA–. The activation of G protein-coupled receptors (GPCRs), such as the β2 adrenergic receptors (β2AR) and 5-hydroxytryptamine receptor 1F (5-HT1F), leads to the dissociation of heterotrimeric G proteins composed of Gα, Gβ and Gγ subunits and the subsequent activation of protein kinase A and endothelial nitric oxide synthase (eNOS). The pathway from GPCRs to eNOS is still under investigation, as indicated by the dashed line. eNOS stimulates soluble guanylyl cyclase (sGC) to form cyclic guanosine monophosphate (cGMP), which in turn activates PGC1α. A number of compounds can activate nuclear receptors such as peroxisome proliferator-activated receptors (PPARs) and oestrogen- related receptors (ERRs) and induce mitochondrial biogenesis. Once activated, these nuclear receptors can act as transcriptional co-activators (labelled in the figure as nuclear receptor transcription factors (NRTFs)), with PGC1α to stimulate mitochondrial biogenesis. Other transcription factors, including nuclear respiratory factor 1 (NRF1) and NRF2, can also directly bind to PGC1α to induce mitochondrial biogenesis. Stimuli, such as caloric restriction, can activate eNOS, increasing the production of cGMP and leading to the activation of PGC1α. The activity of sirtuin 1 (SIRT1) is increased in the presence of a high ratio of NAD+ to NADH concentrations, leading to the activation of PGC1α. High AMP:ATP ratios also activate AMP-activated protein kinase (AMPK), activating PGC1α by phosphorylation. In all of these cases, the activation of PGC1α stimulates mitochondrial biogenesis. Ac, acetyl; PDE5, cGMP-specific 3ʹ,5ʹ-cyclic phosphodiesterase; PKA, protein kinase A; sGC, soluble guanylyl cyclase.
Paper: Mitochondrial energetics in the kidney. Pallavi Bhargava, et al. Nat Rev Nephrol. ;13(10):629-646. PMC5965678, F4
Pathway figure: Mitochondrial energetics in the kidney
